USP42: pathway-derived functional interactions
Reactome functional interaction network. Organism: Homo sapiens.

- USP42 is functionally linked, without direction, to [same complex] TP53.